MNXR170087: reaction in the MetaNetX namespace

Reaction: reduced [NADPH--hemoprotein reductase] + (9S,10R)-epoxy-octadecanoate + O2 = oxidized [NADPH--hemoprotein reductase] + 18-hydroxy-9,10-epoxy-octadecanoate + H2O
Not balanced or not checked.

The same reaction in each source database:
- Rhea 53560: 9,10-epoxyoctadecanoate + reduced [NADPH--hemoprotein reductase] + O2 = 18-hydroxy-9,10-epoxy-octadecanoate + oxidized [NADPH--hemoprotein reductase] + H2O + H(+)
